Transport systems of one family in the Transporter Classification Database (β-Barrel Porins).

Outer membrane phosphate-selective porin OprP (PorP) of 440 aas. Binds and transports a variety of mono, di- and trivalent anions (Benz et al. 1993). An arginine in the pore determines the anion selectivity (Modi et al. 2013). Residues involved in anion affinity and a preference for Pi versus P2 have been identified (Modi et al. 2015). Both monomeric and trimeric OprP are belived to maintain their anion selectivity (Niramitranon et al. 2016). The phosphonic-acid antibiotic fosfomycin is highly permeable through the OprO and OprP channels (Citak et al. 2018).
Example: OprP of Pseudomonas aeruginosa [Proteobacteria]
Substrates: anion, phosphate(3-), fosfomycin
Protein: oprP (P05695) - Porin P - Pseudomonas aeruginosa (strain ATCC 15692 / DSM 22644 / CIP 104116 / JCM 14847 / LMG 12228 / 1C / PRS 101 / PAO1) - 1 TMS - Cell outer membrane / Multi-pass membrane protein
Structures: 2O4V

Pyrophosphate-selective porin OprO (Hancock et al. 1992). The residue basis for the selectivity of P2 over Pi has been determined and involves two residues (Modi et al. 2015). The phosphonic-acid antibiotic fosfomycin is highly permeable through the OprO and OprP channels (Citak et al. 2018). Fosfidomycin is also transported (Lapierre and Hub 2023). In OprO, there is a lysine cluster that is responsible for anion selectivity (Piselli et al. 2023).
Example: OprO of Pseudomonas aeruginosa [Bacteria]
Substrates: diphosphate(4-), fosfomycin
Protein: oprO (P32977) - Porin O - Pseudomonas aeruginosa (strain ATCC 15692 / DSM 22644 / CIP 104116 / JCM 14847 / LMG 12228 / 1C / PRS 101 / PAO1) - 1 TMS - Cell outer membrane / Multi-pass membrane protein
Structures: 4RJW, 4RJX
PMIDs: 1406271, 10984043

Outer membrane porin, OprP
Example: OprP of Rhodopirellula baltica [Planctomycetes]
Substrates: molecule
Protein: Q7UTK7 - Porin outer membrane protein - Rhodopirellula baltica (strain SH1) - 1 TMS

Outer membrane putative phosphate-specific porin, OprP
Example: OprP of Pseudoalteromonas atlantica [Proteobacteria]
Substrates: phosphate(3-)
Protein: Q15P06 - Phosphate-selective porin O and P - Pseudoalteromonas atlantica (strain T6c / ATCC BAA-1087) - 3 TMS

Putative outer membrane porin
Example: OMP of Capnocytophaga ochracea [Bacteroidetes]
Substrates: molecule
Protein: C7M7Z3 - Phosphate-selective porin O and P - Capnocytophaga ochracea (strain ATCC 27872 / DSM 7271 / JCM 12966 / VPI 2845)

Putative outer membrane porin
Example: OMP of Bacteroides helcogenes [Bacteroidetes]
Substrates: molecule
Protein: E6SSR4 - Phosphate-selective porin O and P - Bacteroides helcogenes (strain ATCC 35417 / DSM 20613 / JCM 6297 / P 36-108)

Putative phosphate-specific porin
Example: OMP of Singulisphaera acidiphila [Planctomycetes]
Substrates: phosphate(3-)
Protein: L0DIV8 - Phosphate-selective porin - Singulisphaera acidiphila (strain ATCC BAA-1392 / DSM 18658 / VKM B-2454 / MOB10) - 1 TMS

Putative porin O
Example: Porin O of Coraliomargarita akajimensis [Verrucomicrobia]
Substrates: molecule
Protein: D5EMN3 - Phosphate-selective porin O and P - Coraliomargarita akajimensis (strain DSM 45221 / IAM 15411 / JCM 23193 / KCTC 12865)

Porin O
Example: Porin O of Shewanella violacea [Proteobacteria]
Substrates: molecule
Protein: D4ZBL9 - Phosphate-selective porin O and P family - Shewanella violacea (strain JCM 10179 / CIP 106290 / LMG 19151 / DSS12) - 1 TMS

Putative polyphosphate porin, OprO
Example: OprO of Rhodopirellula baltica [Planctomycetes]
Substrates: triphosphate(5-)
Protein: Q7UZ45 - Probable polyphosphate-selective porin O - Rhodopirellula baltica (strain SH1) - 1 TMS

Phosphate-selective porin OmpO/P of 412 aas
Example: OmpO/P of Verrucomicrobiae bacterium [Verrucomicrobia]
Substrates: phosphate(3-)
Protein: B5JH82 - Phosphate-selective porin O and P superfamily - Verrucomicrobiae bacterium DG1235

Anion-selective porin O/P
Example: Porin O/P of Salinibacter ruber [Bacteroidetes]
Substrates: anion
Protein: Q2S5G8 - Phosphate-selective porin O and P superfamily - Salinibacter ruber (strain DSM 13855 / M31)

Anion-selective porin O/P
Example: Porin O/P of Salinibacter ruber [Bacteroidetes]
Substrates: anion
Protein: Q2S4D9 - Phosphate-selective porin O and P superfamily - Salinibacter ruber (strain DSM 13855 / M31) - 1 TMS

Porin of 627 aas with an N-terminal domain of about 140 aas that is recognized by CDD as a tumor supressor myostatin domain (Pfam 13868).
Example: Porin fusion protein of Gluconobacter morbifer [Proteobacteria]
Substrates: molecule
Protein: G6XK71 - Putative polyphosphate-selective porin O - Gluconobacter morbifer G707

Phosphate/pyrophosphate-specific porin of 625 aas, OprP/OprO/OprD.
Example: OprD/O/P of Methylophaga aminisulfidivorans [Proteobacteria]
Substrates: phosphate(3-), diphosphate(4-)
Protein: F5SXN1 - Phosphate-specific outer membrane porin OprP Pyrophosphate-specific outer membrane porin OprO - Methylophaga aminisulfidivorans MP

Protein: WP_354833673.1

Protein: WP_178933192.1

Protein: WP_396207849.1

Protein: WP_395737959.1

Putative porin
Example: Putative porin of Sideroxydans lithotrophicus [Proteobacteria]
Substrates: molecule
Protein: D5CMQ7 - Putative uncharacterized protein - Sideroxydans lithotrophicus (strain ES-1) - 1 TMS

Putative porin
Example: Porin of Thermocrinis albus [Aquificae]
Substrates: molecule
Protein: D3SLU1 - Uncharacterized protein - Thermocrinis albus (strain DSM 14484 / JCM 11386 / HI 11/12)

Protein: WP_039443587.1

Protein: KPJ96301.1

Protein: WP_223738785.1

This is The Pseudomonas OprP Porin (POP) Family (TC 1.B.5).